Coenzyme A biosynthesis in Xanthomonas euvesicatoria pv. vesicatoria (strain 85-10) (Xanthomonas campestris pv. vesicatoria)

Class: Cofactor biosynthesis

Sub-pathway: CoA from (R)-pantothenate
Step 1 of 5: Type III pantothenate kinase, gene coaX (XCV4109), UniProt Q3BN23, EC 2.7.1.33
  (R)-pantothenate + ATP = (R)-4'-phosphopantothenate + ADP + H(+) [RHEA:16373]
  Cofactors: NH4(+), K(+)
  Location: Cytoplasm
  Function: Catalyzes the phosphorylation of pantothenate (Pan), the first step in CoA biosynthesis.
  Evidence for the pathway: by sequence model
Step 4 of 5: Phosphopantetheine adenylyltransferase, gene coaD (XCV2709), UniProt Q3BS23, EC 2.7.7.3
  (R)-4'-phosphopantetheine + ATP + H(+) = 3'-dephospho-CoA + diphosphate [RHEA:19801]
  Cofactors: Mg(2+)
  Location: Cytoplasm
  Evidence for the pathway: by sequence model
Step 5 of 5: Dephospho-CoA kinase, gene coaE (XCV3356), UniProt Q3BQ76, EC 2.7.1.24
  3'-dephospho-CoA + ATP = ADP + CoA + H(+) [RHEA:18245]
  Location: Cytoplasm
  Evidence for the pathway: by sequence model
